Organism: Homo sapiens
Source: CORUM
Cell line: HEK293 cells
Purification: anti bait coimmunoprecipitation
Reference: PMID 17604271

Subunits (4):
- AKT1S1 (AKT1 substrate 1): Proline-rich AKT1 substrate 1
- MLST8 (MTOR associated protein MLST8): Target of rapamycin complex subunit LST8
- MTOR (mechanistic target of rapamycin kinase): Serine/threonine-protein kinase mTOR
- RPTOR (regulatory associated protein of MTOR complex 1): Regulatory-associated protein of mTOR

Complex: mTORC1-PRAS40 complex
Synonyms: AKT1S1-MLST8-MTOR-RPTOR complex
Functions: regulation of cell growth; lysosome; protein phosphorylation; TORC1 complex; cellular response to insulin stimulus; TORC1 signaling; regulation of cell population proliferation; regulation of cell cycle; cellular response to amino acid stimulus
Disease: Deregulation of mTORC1 is common in human cancers. (PMID:20542007)
